STAT3 signal transduction pathway
The Complex Role of STAT3 in Viral Infections. Suresh V. Kuchipudi. J Immunol Res. 2015;2015:272359. PMC4496485, F2

STAT3 signal transduction pathway. In response to cytokines and growth factors, STAT3 is phosphorylated by receptor-associated kinases and then forms homo- or heterodimers. STAT3 dimers then translocate to the nucleus where they act as a transcription activator and mediate the expression of a variety of genes. STAT3 activates the transcription of suppressors of cytokine signalling 3 (SOCS3) which act as classical feedback inhibitor of STAT3 activation.

Text mining of the figure suggests these Homo sapiens genes: TYK2, SRC, SOCS3, STAT3
